Pathway: protein neddylation
Organism: Xenopus tropicalis (Western clawed frog) (Silurana tropicalis)

Class: Protein modification

Member: NEDD8-conjugating enzyme UBE2F, gene ube2f, UniProt Q5M8Y2, EC 2.3.2.34
  [E1 NEDD8-activating enzyme]-S-[NEDD8 protein]-yl-L-cysteine + [E2 NEDD8-conjugating enzyme]-L-cysteine = [E1 NEDD8-activating enzyme]-L-cysteine + [E2 NEDD8-conjugating enzyme]-S-[NEDD8-protein]-yl-L-cysteine.
  Function: Accepts the ubiquitin-like protein NEDD8 from the UBA3-NAE1 E1 complex and catalyzes its covalent attachment to other proteins. Together with the E3 ubiquitin ligase rnf7/rbx2, specifically neddylates cullin-5 (cul5). Does not neddylate cul1, cul2, cul3, cul4a or cul4b.
  Evidence for the pathway: by similarity
Member: NEDD8-conjugating enzyme Ubc12, gene ube2m, UniProt Q6P8D9, EC 2.3.2.34
  [E1 NEDD8-activating enzyme]-S-[NEDD8 protein]-yl-L-cysteine + [E2 NEDD8-conjugating enzyme]-L-cysteine = [E1 NEDD8-activating enzyme]-L-cysteine + [E2 NEDD8-conjugating enzyme]-S-[NEDD8-protein]-yl-L-cysteine.
  Function: Accepts the ubiquitin-like protein NEDD8 from the UBA3-NAE1 E1 complex and catalyzes its covalent attachment to other proteins. The specific interaction with the E3 ubiquitin ligase rbx1, but not rbx2, suggests that the rbx1-ube2m complex neddylates specific target proteins, such as cul1, cul2, cul3 and cul4. Involved in cell proliferation.
